glutamate receptor ionotropic, NMDA 3A
KEGG ortholog K05213
Symbol: GRIN3A

[Pathways]
Calcium signaling pathway (map04020)
cAMP signaling pathway (map04024)
Neuroactive ligand-receptor interaction (map04080)
Neuroactive ligand signaling (map04082)
Glutamatergic synapse (map04724)
map04900 (map04900)
Spinocerebellar ataxia (map05017)
Prion disease (map05020)
Cocaine addiction (map05030)
Amphetamine addiction (map05031)
Nicotine addiction (map05033)
Alcoholism (map05034)

[Functional classification]
KEGG Orthology (KO) > Brite Hierarchies > Protein families: signaling and cellular processes > Ion channels
Ion channels > Ligand-gated channels > Glutamate (ionotropic)

[Genes in model organisms]
Homo sapiens (human): GRIN3A
Mus musculus (house mouse): Grin3a
Rattus norvegicus (rat): Grin3a
Danio rerio (zebrafish): grin3a

[Cross-references]
GO: 0004972 0005234
TC: 1.A.10.1

[References]
Andersson O et al. Nucleotide sequence, genomic organization, and chromosomal localization of genes encoding the human NMDA receptor subunits NR3A and NR3B. Genomics 78:178-84 (2001) doi:10.1006/geno.2001.6666
